MNXR195419: (S,S)-butane-2,3-diol:NAD+ oxidoreductase

Reaction: NADH + ACTN + H(+) = (S,S)-butane-2,3-diol + NAD(+)
Mass and charge balanced.
Compounds:
- NADH (MNXM10; chebi:57945), C21H27N7O14P2, charge -2, SMILES NC(=O)C1=CN([C@@H]2O[C@H](COP(=O)([O-])OP(=O)([O-])OC[C@H]3O[C@@H](N4C=NC5=C4N=CN=C5N)[C@H](O)[C@@H]3O)[C@@H](O)[C@H]2O)C=CC1
- ACTN (MNXM1137655; seedM:cpd00361), C4H8O2, charge 0, SMILES CC(=O)[C@H](C)O
- H(+) (MNXM1; mnx:PROTON), H, charge 1, SMILES [H+]
- (S,S)-butane-2,3-diol (MNXM3413; chebi:16812), C4H10O2, charge 0, SMILES C[C@H](O)[C@H](C)O
- NAD(+) (MNXM8; chebi:57540), C21H26N7O14P2, charge -1, SMILES NC(=O)C1=CC=C[N+]([C@@H]2O[C@H](COP(=O)([O-])OP(=O)([O-])OC[C@H]3O[C@@H](N4C=NC5=C4N=CN=C5N)[C@H](O)[C@@H]3O)[C@@H](O)[C@H]2O)=C1
EC numbers: 1.1.1.76 ((S,S)-butanediol dehydrogenase)

The same reaction in each source database:
- ModelSEED rxn01686 ((S,S)-butane-2,3-diol:NAD+ oxidoreductase; (S)-acetoin reductase [(S,S)-butane-2,3-diol forming]; (S,S)-Butane-2,3-diol:NAD+ oxidoreductase; (S,S)-butanediol dehydrogenase; L(+)-2,3-butanediol dehydrogenase (L-acetoin forming); L-BDH; L-butanediol dehydrogenase; R02344): NAD + (S,S)-2,3-Butanediol = NADH + H+ + ACTN
